# 4-PIOL
KEGG compound C13710
Also called: 5-(4-Piperidyl)isoxazol-3-ol

Properties:
  Formula: C8H12N2O2
  Exact mass: 168.0899
  Mol weight: 168.1931

Cross-references:
  CAS: 132033-91-1
  PubChem: 586299
  ChEBI: 34433
  NIKKAJI: J367.138K
